AscH, Cytochrome P450 (MITE MITE0000380; uniprot A0A455R624, genpept BBF25322.1)

Organism: Acremonium egyptiacum
Cluster: ascofuranone (MIBiG BGC0001924)
Cofactors: Heme, NADP, Fe

Reaction 1: hydroxylation. Hydroxylation of meroterpenoid intermediate in the ascofuranone biosynthetic pathway.
  C/C(=C\Cc1c([O-])c(Cl)c(C)c(C=O)c1O)CC/C=C(\C)CC[C@@H]1OC1(C)C => CC(=CCc1c([O-])c(Cl)c(C)c(C=O)c1O)CCC=C(C)[C@@H](O)C[C@@H]1OC1(C)C (Ilicicolin A epoxide is hydroxylated by AscH to give 16-hydroxy-ilicicolin A epoxide.) [intermediate]
  reaction SMARTS: [#6]1(-[#8;-]):[#6](-[#6]-[#6]=[#6](-[#6])-[#6]-[#6]-[#6]=[#6](-[#6])-[#6]-[#6]\[#6@@]2-[#8]-[#6]-2(-[#6])-[#6]):[#6](-[#8]):[#6](-[#6]=[#8]):[#6](-[#6]):[#6]:1-[Cl]>>[#6]1(-[#8;-]):[#6](-[#6]-[#6]=[#6](-[#6])-[#6]-[#6]-[#6]=[#6](-[#6])-[#6@@](/[#8])-[#6]\[#6@@]2-[#8]-[#6]-2(-[#6])-[#6]):[#6](-[#8]):[#6](-[#6]=[#8]):[#6](-[#6]):[#6]:1-[Cl]
  Rhea 63104
  evidence: In vitro assay, Knock-out studies; doi:10.1073/pnas.1819254116

References: doi:10.1073/pnas.1819254116